# COVID 3CL protease inhibitor
KEGG drug group DG03347

Class:
- Antiviral
- DG03174  Anti-SARS-CoV-2 agent

Members:
- Ensitrelvir
- D12619  Ensitrelvir (USAN/INN)
- D12353  Ensitrelvir fumarate (USAN); Ensitrelvir fumaric acid (JAN)  <JP/US>
- D12269  Nirmatrelvir and ritonavir  <JP/US>
- Olgotrelvir
- D12777  Olgotrelvir (USAN)
- D12778  Olgotrelvir sodium (USAN)
- D12172  Lufotrelvir (USAN)
- D12244  Nirmatrelvir (JAN/USAN)
- D12522  Pomotrelvir (USAN/INN)
- D12726  Ibuzatrelvir (USAN)
- D13030  Zevotrelvir (USAN/INN)
